MAPK pathway in congenital thyroid cancer
Homo sapiens pathway, WikiPathways WP4928
Classified as: thyroid cancer pathway; altered Erk5 MAPK signaling pathway; thyroid gland cancer

The MAPK pathway involved in the progression of different diseases such as diabetes, developmental abnormalities and cancer since it has a essential role in the regulation a wide variety of cellular processes such as proliferation, differentiation and apoptosis. consequently, dysregulation of MAPK pathway leads to the occurrence of the related disease

How the pathway is wired:
- SHC1 needs ALK (PMID 15982921, 17112607)
- GRB2 (GAREM2) needs ALK (PMID 15982921, 17112607)
- GRB2 (GAREM2) stimulates (SOS2, SOS1) (PMID 17112607, 25323927)
- GDP is converted to GTP (requires (SOS2, SOS1); PMID 25323927, 17540168, 17112607, 29610148)
- RAS (KRAS) stimulates CRAF (RAF1) (PMID 25907612, 15664191)
- RAS (KRAS) stimulates BRAF (stimulated by KSR1; PMID 25907612, 15664191, 29433126)
- (CRAF (RAF1), BRAF) stimulates (MAP2K2, MAP2K1) (PMID 17112607, 18668205, 25907612)
- (MAP2K2, MAP2K1) stimulates MAPK3 (PMID 17112607, 18668205, 25907612)
- MAPK3 inhibits GRB2 (GAREM2)
- MAPK3 inhibits BRAF (PMID 15664191, 19933846)
- MAPK3 stimulates MAPK3 [nucleus] (PMID 17112607, 18668205)
- MAPK3 [nucleus] stimulates (ELK1, FOS, MYC, JUN) (PMID 17112607, 18668205)

Members (16): KSR1, MAP2K2, ELK1, FOS, MYC, JUN, RAF1, KRAS, MAP2K1, SOS2, MAPK3, ALK, SHC1, BRAF, SOS1, GAREM2

Compounds: GTP (CHEBI:15996), GDP (CHEBI:17552)

Diagram labels: Nucleus; Cytoplasm
Notes on components:
- RAS (KRAS): RAS protein has three isoforms ( K,N and H RAS). the isoforms differ in ability of activating RAF protein, the isoform which is responsable the most of activating of Raf protein is Kras> also, HRAS has the ability of activating the RAF proteins but less efficiently than KRAS. (PMID: 9727023)
- MAPK3: Also known as ERK
Literature for components:
- KSR1: PMID 29433126
- RAS (KRAS): PMID 17540175, 21924373, 3283542, 22589270, 9727023, 11278702, 3283656, 10468914, 12866375, 26878173, 10951588, 16785999, 25323927
- MAP2K1: PMID 15781663
- SOS2: PMID 17112607
- MAPK3: PMID 19933846, 15781663
- ALK: PMID 17112607, 15982921, 12114746, 10646883, 11278720
- SHC1: PMID 15982921
- BRAF: PMID 25907612, 19933846, 14602780, 12670889, 15781663, 28323937
- SOS1: PMID 17112607
- GRB2 (GAREM2): PMID 15982921
References:
- Suárez HG et al. (1988) Detection of activated ras oncogenes in human thyroid carcinomas. Oncogene. PMID 3283656
- Melo M et al. (2017) TERT, BRAF, and NRAS in Primary Thyroid Cancer and Metastatic Disease. J Clin Endocrinol Metab. PMID 28323937
- Kimura ET et al. (2003) High prevalence of BRAF mutations in thyroid cancer: genetic evidence for constitutive activation of the RET/PTC-RAS-BRAF signaling pathway in papillary thyroid carcinoma. Cancer Res. PMID 12670889
- Vitagliano D et al. (2006) Thyroid targeting of the N-ras(Gln61Lys) oncogene in transgenic mice results in follicular tumors that progress to poorly differentiated carcinomas. Oncogene. PMID 16785999
- Dougherty MK et al. (2005) Regulation of Raf-1 by direct feedback phosphorylation. Mol Cell. PMID 15664191
- Saavedra HI et al. (2000) The RAS oncogene induces genomic instability in thyroid PCCL3 cells via the MAPK pathway. Oncogene. PMID 10951588
- Ritt DA et al. (2010) Impact of feedback phosphorylation and Raf heterodimerization on normal and mutant B-Raf signaling. Mol Cell Biol. PMID 19933846
- Prior IA et al. (2012) A comprehensive survey of Ras mutations in cancer. Cancer Res. PMID 22589270
- Rapp UR et al. (1983) Structure and biological activity of v-raf, a unique oncogene transduced by a retrovirus. Proc Natl Acad Sci U S A. PMID 6308607
- Shaul YD et al. (2007) The MEK/ERK cascade: from signaling specificity to diverse functions. Biochim Biophys Acta. PMID 17112607
- Bandaru P et al. (2019) The Interdependent Activation of Son-of-Sevenless and Ras. Cold Spring Harb Perspect Med. PMID 29610148
- Prior IA et al. (2012) Ras trafficking, localization and compartmentalized signalling. Semin Cell Dev Biol. PMID 21924373
- Bos JL et al. (2007) GEFs and GAPs: critical elements in the control of small G proteins. Cell. PMID 17540168
- Santoro M et al. (2000) Gene rearrangement and Chernobyl related thyroid cancers. Br J Cancer. PMID 10646883
- Lavoie H et al. (2018) MEK drives BRAF activation through allosteric control of KSR proteins. Nature. PMID 29433126
- Arighi E et al. (2005) RET tyrosine kinase signaling in development and cancer. Cytokine Growth Factor Rev. PMID 15982921
- Huleihel M et al. (1986) Characterization of murine A-raf, a new oncogene related to the v-raf oncogene. Mol Cell Biol. PMID 3491291
- Zhu Z et al. (2003) Molecular profile and clinical-pathologic features of the follicular variant of papillary thyroid carcinoma. An unusually high prevalence of ras mutations. Am J Clin Pathol. PMID 12866375
- Nikiforova MN et al. (2003) BRAF mutations in thyroid tumors are restricted to papillary carcinomas and anaplastic or poorly differentiated carcinomas arising from papillary carcinomas. J Clin Endocrinol Metab. PMID 14602780
- Mitsutake N et al. (2005) Conditional BRAFV600E expression induces DNA synthesis, apoptosis, dedifferentiation, and chromosomal instability in thyroid PCCL3 cells. Cancer Res. PMID 15781663
- Walsh AB et al. (2001) Differential activation of the Rac pathway by Ha-Ras and K-Ras. J Biol Chem. PMID 11278702
- Nikiforov YE (2002) RET/PTC rearrangement in thyroid tumors. Endocr Pathol. PMID 12114746
- Landa I et al. (2016) Genomic and transcriptomic hallmarks of poorly differentiated and anaplastic thyroid cancers. J Clin Invest. PMID 26878173
- Yan J et al. (1998) Ras isoforms vary in their ability to activate Raf-1 and phosphoinositide 3-kinase. J Biol Chem. PMID 9727023
- Esapa CT et al. (1999) Prevalence of Ras mutations in thyroid neoplasia. Clin Endocrinol (Oxf). PMID 10468914
- Bos JL (1988) The ras gene family and human carcinogenesis. Mutat Res. PMID 3283542
- Gupta S et al. (2007) Binding of ras to phosphoinositide 3-kinase p110alpha is required for ras-driven tumorigenesis in mice. Cell. PMID 17540175
- Ikawa S et al. (1988) B-raf, a new member of the raf family, is activated by DNA rearrangement. Mol Cell Biol. PMID 3043188
- Lavoie H et al. (2015) Regulation of RAF protein kinases in ERK signalling. Nat Rev Mol Cell Biol. PMID 25907612
- Krishna M et al. (2008) The complexity of mitogen-activated protein kinases (MAPKs) made simple. Cell Mol Life Sci. PMID 18668205
- Stoica GE et al. (2001) Identification of anaplastic lymphoma kinase as a receptor for the growth factor pleiotrophin. J Biol Chem. PMID 11278720
- Cox AD et al. (2014) Drugging the undruggable RAS: Mission possible? Nat Rev Drug Discov. PMID 25323927